Caption: Esophageal microbiota and its influence on inflammatory and oncogenic pathways, which stimulates oncogenesis and progression to ESCC. (A) Characterization of esohageal micribiome by 16S rRNA sequencing. (B) The native microbial phyla composition in the esophagus (C) Fusobacterium nucleatum in the EC tissue and its association with shorter survival and tumor progression by activating chemokines (CCL2), and beta-catenin pathway through interaction between E-cadherin and FadA, and differential regulation of inflammatory oncogenic pathways. (D) High throughput profiling of the esophageal mucosal microbiota in ESCC, delineating top 10 bacteria strains that may influence carcinogenesis and their role in other types of cancer
Paper: Cross-talk between the microbiome and chronic inflammation in esophageal cancer: potential driver of oncogenesis. Tarang Sharma, et al. Cancer Metastasis Rev. 2022;41(2):281-299. PMC9363391, F1
Pathway figure: Cross-talk between the microbiome and chronic inflammation in esophageal cancer: potential driver of oncogenesis
